Ortholog: aladin
KEGG ortholog K14320
Symbol: AAAS

## Pathways
Nucleocytoplasmic transport (map03013)

## Diseases
Achalasia Addisonianism Alacrima syndrome (H00257)

## Functional classification
KEGG Orthology (KO) > Brite Hierarchies > Protein families: genetic information processing > Messenger RNA biogenesis
Messenger RNA biogenesis > Eukaryotic type > mRNA surveillance and transport factors > Transport factors > Nuclear pore complex

## Genes in model organisms
Homo sapiens (human): AAAS
Mus musculus (house mouse): Aaas
Drosophila melanogaster (fruit fly): CG13137, Aladin
Arabidopsis thaliana (thale cress): AT3G56900
Rattus norvegicus (rat): Aaas
Danio rerio (zebrafish): aaas
Oryza sativa japonica (Japanese rice): 4349688, 4351405

## Cross-references
TC: 1.I.1.1

## References
Kind B et al. The nuclear pore complex protein ALADIN is anchored via NDC1 but not via POM121 and GP210 in the nuclear envelope. Biochem Biophys Res Commun 390:205-10 (2009) doi:10.1016/j.bbrc.2009.09.080
